RHEA:38187: 19-oxotestosterone + reduced [NADPH--hemoprotein reductase] + O2 = 17beta-estradiol + formate + oxidized [NADPH--hemoprotein reductase] + H2O + 2 H(+)

Participants:
- 19-oxotestosterone: CHEBI:75308; formula C19H26O3, charge 0; SMILES C[C@]12CC[C@H]3[C@@H](CCC4=CC(=O)CC[C@@]43C=O)[C@@H]1CC[C@@H]2O
- reduced [NADPH--hemoprotein reductase]: GENERIC:11964; reactive part FMNH2 (CHEBI:57618)
- O2 [dioxygen]: CHEBI:15379; formula O2, charge 0; SMILES O=O
- 17beta-estradiol [17β-estradiol]: CHEBI:16469; formula C18H24O2, charge 0; SMILES C[C@]12CC[C@@H]3c4ccc(O)cc4CC[C@H]3[C@@H]1CC[C@@H]2O
- formate: CHEBI:15740; formula CHO2, charge -1; SMILES O=C[O-]
- oxidized [NADPH--hemoprotein reductase]: GENERIC:11965; reactive part FMN (CHEBI:58210)
- H2O [water]: CHEBI:15377; formula H2O, charge 0; SMILES O
- 2 x H(+) [hydron]: CHEBI:15378; formula H, charge 1; SMILES [H+]
Reaction SMILES (left to right): [H][C@@]12CCC3=CC(=O)CC[C@]3(C=O)[C@@]1([H])CC[C@]1(C)[C@@H](O)CC[C@@]21[H].CC1=C(C)C=C2C(=C1)NC1=C(NC(=O)NC1=O)N2C[C@H](O)[C@H](O)[C@H](O)COP(=O)([O-])[O-].O=O>>[H][C@@]12CCC3=CC(O)=CC=C3[C@@]1([H])CC[C@]1(C)[C@@H](O)CC[C@@]21[H].[H]C(=O)[O-].CC1=C(C)C=C2C(=C1)/N=C1/C(=O)[N-]C(=O)N=C1N2C[C@H](O)[C@H](O)[C@H](O)COP(=O)([O-])[O-].[H]O[H].[H+].[H+]
Status: approved, chemically balanced.
Cross-references: MetaCyc RXN66-349; KEGG R03087
Comment: RHEA:38187 part of RHEA:38191

Literature: PMID:7217091, PMID:19129847
